EC 1.1.1.99: (S)-2-hydroxy-fatty-acid dehydrogenase (BRENDA)
Reaction: (S)-2-Hydroxystearate + NAD+ = 2-Oxostearate + NADH + H+
Class: Oxidoreductases > Acting on the CH-OH group of donors > With NAD+ or NADP+ as acceptor
Synonyms: 2-hydroxy fatty acid oxidase, dehydrogenase, L-2-hydroxy fatty acid, L-2-hydroxy fatty acid dehydrogenase

Protein:
- Rattus norvegicus [Levis 1970]
- three different forms: HAOX1, HAOX2, HAOX3; Homo sapiens [Jones 2000]

Natural substrates and products:
- L-2-hydroxy fatty acid + NAD+ -> 2-keto fatty acid + NADH + H+ (intermediate product in the alpha-oxidation of normal and/or branched long-chain fatty acids); Rattus norvegicus [Levis 1970]
- L-2-hydroxystearate + NAD+ -> 2-oxostearate + NADH + H+; Rattus norvegicus [Levis 1970]

Substrates and products:
- L-2-hydroxy fatty acid + NAD+ -> 2-keto fatty acid + NADH + H+; Rattus norvegicus [Levis 1970]
- L-2-hydroxystearate + NAD+ -> 2-oxostearate + NADH; Rattus norvegicus [Levis 1970]

Cofactors:
- NAD+; Rattus norvegicus [Levis 1970]

Localisation:
- cytosol; Rattus norvegicus [Levis 1970]
- microsome; Rattus norvegicus [Levis 1970]
- peroxisome; Homo sapiens [Jones 2000]

Source tissue:
- kidney; Rattus norvegicus [Levis 1970]
- kidney (HAOX2); Homo sapiens [Jones 2000]
- liver (HAOX1 and HAOX2); Homo sapiens [Jones 2000]
- pancreas (HAOX1 and, exclusively, HAOX3); Homo sapiens [Jones 2000]

Variants:
- overexpression of HAOX1, HAOX2, HAOX3 in Escherichia coli strain DH10B as His-tagged proteins and in human skin fibroblasts GM5756-T cells as c-myc-tagged proteins; Homo sapiens [Jones 2000]

pH optimum:
- 7.5 (assay at); Rattus norvegicus [Levis 1970]

Temperature optimum:
- 37 °C (assay at); Rattus norvegicus [Levis 1970]

Cloning:
- three different genes, HAOX1, HAOX2, HAOX3, coding for 3 different 2-hydroxy acid oxidases, overexpression in Escherichia coli strain DH10B as His-tagged protein and in human skin fibroblasts GM5756-T cells as c-myc-tagged protein; Homo sapiens [Jones 2000]

Purification:
- His-tagged protein; Homo sapiens [Jones 2000]
- partial; Rattus norvegicus [Levis 1970]

References:
[Levis 1970] Levis, G.M. 2-Hydroxy fatty acid oxidases of rat kidney (1970), Biochem. Biophys. Res. Commun., 38, 470-477.
[Jones 2000] Jones, J.M.; Morrell, J.C.; Gould, S.J. Identification and characterization of HAOX1, HAOX2, and HAOX3, three human peroxisomal 2-hydroxy acid oxidases (2000), J. Biol. Chem., 275, 12590-12597.